Caption: Lipid domains within vertebrate cilia. Vertebrate HH signaling depends on the tightly coordinated trafficking of pathway components into and out of cilia. In the absence of HH signals, PTCH1 localizes to cilia and represses SMO. Consequently, GLI transcription factors are proteolytically processed to their repressor state to inhibit HH target genes. HH binding to PTCH1 leads to SMO accumulation in cilia, GPR161 exit, and GLI activator formation to induce HH target gene expression (; ). Specialized membrane domains within mouse and human cilia allow for HH signal transduction. Mouse and human cilia are enriched in the phosphoinositide PI(4)P, whereas PI(4,5)P2 is enriched outside of the cilium. Defects in the distribution of these two lipids causes mislocalization of HH pathway components such as GPR161 to cause birth defects (; ). In contrast to PI(4)P, PI(4,5)P2 and PI(3,4,5)P3 are enriched at the transition zone at the ciliary base (; ).
Paper: The Intimate Connection Between Lipids and Hedgehog Signaling. Thi D. Nguyen, et al. Front Cell Dev Biol. 2022;10:876815. PMC9222137, F2
Pathway figure: Intimate Connection Between Lipids and Hedgehog Signaling
